A KEGG ortholog group

Diseases
- Autosomal dominant intellectual developmental disorder (H00773)

Functional classification
- KEGG Orthology (KO) > Brite Hierarchies > Protein families: genetic information processing > Chromosome and associated proteins
- Enzymes > 1. Oxidoreductases > 1.14  Acting on paired donors, with incorporation or reduction of molecular oxygen > 1.14.11  With 2-oxoglutarate as one donor, and incorporation of one atom of oxygen into each donor > 1.14.11.66  [histone H3]-trimethyl-L-lysine9 demethylase
- Enzymes > 1. Oxidoreductases > 1.14  Acting on paired donors, with incorporation or reduction of molecular oxygen > 1.14.11  With 2-oxoglutarate as one donor, and incorporation of one atom of oxygen into each donor > 1.14.11.69  [histone H3]-trimethyl-L-lysine36 demethylase
- Chromosome and associated proteins > Eukaryotic type > Histone modification proteins > Histone demethylases

This ortholog is [histone H3]-trimethyl-L-lysine9/36 demethylase.
KEGG ortholog K06709
Symbol: KDM4, JMJD2, JHDM3
EC: 1.14.11.66, 1.14.11.69

Genes in model organisms
- Homo sapiens (human): KDM4F, KDM4B, KDM4C, KDM4E, KDM4D, KDM4A
- Mus musculus (house mouse): Kdm4b, Kdm4a, Kdm4d, Kdm4c
- Drosophila melanogaster (fruit fly): Kdm4A, Kdm4B
- Caenorhabditis elegans (nematode): jmjd-2
- Rattus norvegicus (rat): Kdm4c, Kdm4b, Kdm4a, Kdm4dl2, Kdm4d
- Danio rerio (zebrafish): kdm4aa, kdm4ab, kdm4b, kdm4c

Cross-references
- GO: 0032454 0051864

References
- Whetstine JR et al. Reversal of histone lysine trimethylation by the JMJD2 family of histone demethylases. Cell 125:467-81 (2006) doi:10.1016/j.cell.2006.03.028
